Relations of Homo sapiens SUMO2P17 in Comparative Toxicogenomics Database, through Pathway Commons

SUMO2P17 is affected by S-(1,2-dichlorovinyl)-L-cysteine [PMID 35811015].